# Receptor accessory proteins
Organism: Homo sapiens
Source: HGNC, mainclass

Members (6):
- REEP1, REEP2, REEP3, REEP4, REEP5, REEP6